Organism: Nitrosomonas europaea (strain ATCC 19718 / CIP 103999 / KCTC 2705 / NBRC 14298)

Sub-pathway: glutathione from L-cysteine and L-glutamate
Step 2 of 2: Glutathione synthetase, gene gshB (NE1295), UniProt Q82V16, EC 6.3.2.3
  gamma-L-glutamyl-L-cysteine + glycine + ATP = glutathione + ADP + phosphate + H(+) [RHEA:13557]
  Cofactors: Mg(2+), Mn(2+)
  Evidence for the pathway: by sequence model

Pathway: glutathione biosynthesis (sulfur metabolism) in Nitrosomonas europaea (strain ATCC 19718 / CIP 103999 / KCTC 2705 / NBRC 14298).
